Proliferation and Metabolic Profiling of Cynanchum wilfordii Adventitious Roots Using Explants from Different Cultivation Methods
Proliferation and Metabolic Profiling of Cynanchum wilfordii Adventitious Roots Using Explants from Different Cultivation Methods. Hyejin Hyeon, et al. ACS Omega. 2022 Dec 20;7(50):46756-46768. PMC9773952, F7

Metabolic pathway diagrams of C. wilfordii adventitious roots (ARs) derived from explants cultivated in an open field (ECF) and those cultivated on a heap of C. wilfordii roots (ECH). The expression data consist of log2-transformed fold change (FC) values (log2FC). A log2FC value range is −1.5 < log2FC < 1.5. If log2FC value is higher than zero (indicated in red), metabolite content would be higher in ARs from ECH than in those from ECF. If log2FC value is less than zero (indicated in green), metabolite content would be lower in ARs from ECH. If log2FC value is zero (indicated in white), metabolite content would be identical in both types of AR. Significant differences between ARs induced from ECF and ECH were identified by the t test (*p < 0.05).
